Organism: Mus musculus

Ligands in cell-cell communication lists:
1. Il17a (Interleukin-17A): listed by Baccin 2020, Cain 2020, CellTalkDB, ConnectomeDB2025, NicheNet v1, OmniPath ligrecextra, Skelly 2018, Yuzwa 2016; stimulation; Interleukin; secreted ligand; curators' verdict: not expressed; PMID 23695682, 18684971, 9367539, 19838198, 11058597, 33961781, 36260993, 17911633, 35863378, 28827714
2. Il17f (Interleukin-17F): listed by Baccin 2020, Cain 2020, CellTalkDB, ConnectomeDB2025, NicheNet v1, OmniPath ligrecextra, Skelly 2018, Yuzwa 2016; inferred from the human pair; stimulation; Interleukin; secreted ligand; curators' verdict: not expressed; PMID 18684971, 19838198, 28827714
3. Il25 (Interleukin-25): listed by ConnectomeDB2025, NicheNet v1, OmniPath ligrecextra, Yuzwa 2016; inferred from the human pair; stimulation; PMID 11058597, 19838198
4. Il17c (Interleukin-17C): listed by ConnectomeDB2025, NicheNet v1; inferred from the human pair; PMID 21993848
5. A0A0R4J0P4: listed by OmniPath ligrecextra; stimulation; PMID 21993848
6. Il17b (Interleukin-17B): listed by OmniPath ligrecextra; stimulation

Receptor: Il17ra
Protein name: Interleukin-17 receptor A